Pathway figure: Components of the glycerol metabolic network and mitochondrial  under multiple O3 and herbivory stress treatments
Paper: Central Metabolic Responses to Ozone and Herbivory Affect Photosynthesis and Stomatal Closure. Stefano Papazian, et al. Plant Physiol. 2016 Nov;172(3):2057-2078. PMC5100778, F7

Caption: Components of the glycerol metabolic network and mitochondrial under multiple O3 and herbivory stress treatments. Comparative correlation analysis and predictive network interactions (AraNet and GeneMANIA) are shown. A, Comparative correlation analysis between glycerol, components of the shuttle (GPDHC1 and SDP6), mitochondrial complex II (SDH1-1), and flavin monoxygenases (NOGC1 and FMO). Treatments are O, P, and OP. Edges indicate ρ for positive (blue) and negative (red) correlations. All correlation values reported were significant (between P < 0.05 and P < 0.001), except the two correlations in the sequential (OP) treatment of glycerol/FMO (ρ = 0.85) and SDP6/SDH1 (ρ = 0.48), which were not significant. B, Average relative gene expression (log2) and glycerol abundance for each treatment (O, P, and OP) and corresponding Student’s t test significance (*, P < 0.05 and **, P < 0.01) compared with the control conditions. C, Gene interactions predicted in AraNet for the glycerol metabolic network. Entry genes (in black squares) and emerging new members of a pathway are colored by categories after enrichment analysis (GOlorize/Cytoscape). Predicted interactions with members of the mitochondrial complex II, SDH, are highlighted in the box. D, Gene interactions generated in GeneMANIA between query genes SDH1-1, SDP6, GPDHc1, NOGC1, and FMO. Node functions related the genes to processes of energy and mitchonodria metabolism. Functional links indicated coexpression (purple), colocalization (blue), predicted interaction (orange), and shared protein domains (brown) between the network components.
